Data on one enzyme class from the literature (BRENDA) (part 1 of 2)

Anemuller, S.; Schäfer, G. Cytochrome aa3 from Sulfolobus acidocaldarius. A single-subunit, quinol-oxidizing archaebacterial terminal oxidase (1990), Eur. J. Biochem., 191, 297-305.
Organisms: Sulfolobus acidocaldarius, Sulfolobus acidocaldarius DSM 639
Natural substrates and products: caldariellaquinol + O2 + n H+/in -> caldariellaquinone + H2O + n H+/out [Sulfolobus acidocaldarius, Sulfolobus acidocaldarius DSM 639]
Substrates and products: caldariella quinol + O2 + n H+/in -> caldariella quinone + H2O + n H+/out (isolated aa3 preparation does not oxidize cytochrome c) [Sulfolobus acidocaldarius, Sulfolobus acidocaldarius DSM 639]; N,N,N',N'-tetramethyl-1,4-phenylenediamine hydrochloride + O2 -> ? [Sulfolobus acidocaldarius, Sulfolobus acidocaldarius DSM 639]
Cofactors: heme (hemeprotein. The single subunit (38000-40000 Da) contains two heme a molecules. The redox potentials of the heme centres are +220 mV and +370 mV, respectively. One heme is a heme-a3 centre) [Sulfolobus acidocaldarius]
Metals and ions: Cu2+ (the single subunit (38000-40000 Da) contains two copper ions) [Sulfolobus acidocaldarius]
Inhibitors (-): azide (20 mM, complete inhibition) [Sulfolobus acidocaldarius]; Cl- (70 mM, 50% inhibition) [Sulfolobus acidocaldarius]; cyanide (1-3 mM, complete inhibition) [Sulfolobus acidocaldarius]; phosphate (23 mM, 50% inhibition) [Sulfolobus acidocaldarius]; SO42- (28 mM, 50% inhibition) [Sulfolobus acidocaldarius]; Sulfide (1-3 mM, complete inhibition) [Sulfolobus acidocaldarius]
KM: 0.1 mM for N,N,N',N'-tetramethyl-1,4-phenylenediamine hydrochloride (pH 7.0, 40°C) [Sulfolobus acidocaldarius]
Specific activity: 36 µmol/min/mg (pH 7.0, 40°C, oxidation of N,N,N',N'-tetramethyl-1,4-phenylenediamine hydrochloride) [Sulfolobus acidocaldarius]
Subunits: x * 38000 [Sulfolobus acidocaldarius]
Molecular weight: 38000 Da (x * 38000) [Sulfolobus acidocaldarius]; 100000-104000 Da (gel filtration) [Sulfolobus acidocaldarius]

Muller, F.H.; Bandeiras, T.M.; Urich, T.; Teixeira, M.; Gomes, C.M.; Kletzin, A. Coupling of the pathway of sulphur oxidation to dioxygen reduction: characterization of a novel membrane-bound thiosulphate:quinone oxidoreductase (2004), Mol. Microbiol., 53, 1147-1160.
Organisms: Acidianus ambivalens
Natural substrates and products: caldariella quinol + O2 + n H+/in -> caldariella quinone + H2O + n H+/out
Subunits: the doxD and doxA genes form a bicistronic operon in the Acidianus ambivalens genome, physically separated from the doxBCEF operon encoding the catalytic and the other subunits of the terminal quinol:oxygen oxidoreductase. Subunits with apparent molecular masses of 56000 Da (DoxB) and 61000 Da (DoxC) appear in the preparation of the terminal oxidase. Both enzymes 1. thiosulfate dehydrogenase (quinone) (EC 1.8.5.2, composed of the subunits DoxA and DoxD) and 2. caldariella quinol:dioxygen oxidoreductase (composed of the major subunits DoxB and DoxC and the minor subunit DoxE) form separate entities. The thiosulfate dehydrogenase (quinone) and the terminal oxidase might still form a loose aggregation in the membrane, transferring electrons rapidly either directly via the bound caldariella quinol molecule or indirectly via free caldariella quinol

Anemüller, S.; Bill, E.; Schäfer, G.; Trautwein, A.X.; Teixeira, M. EPR studies of cytochrome aa3 from Sulfolobus acidocaldarius. Evidence for a binuclear center in archaebacterial terminal oxidase. (1992), Eur. J. Biochem., 210, 133-138.
Organisms: Sulfolobus acidocaldarius, Sulfolobus acidocaldarius DSM 639
Cofactors: heme (the metal centers in the cytochrome aa3 from Sulfolobus consist of a low-spin heme a, a high-spin heme a3 and a CuB-type center. The heme a3 and the Cu, form a binuclear center) [Sulfolobus acidocaldarius]
Metals and ions: Cu2+ (the metal centers in the cytochrome aa3 from Sulfolobus consist of a low-spin heme a, a high-spin heme a3 and a CuB-type center. The heme a3 and the Cu, form a binuclear center) [Sulfolobus acidocaldarius]

Gleissner, M.; Elferink, M.G.; Driessen, A.J.; Konings, W.N.; Anemüller, S.; Schäfer, G. Generation of proton-motive force by an archaeal terminal quinol oxidase from Sulfolobus acidocaldarius (1994), Eur. J. Biochem., 224, 983-990.
Organisms: Sulfolobus acidocaldarius, Sulfolobus acidocaldarius DSM 639
Natural substrates and products: caldariellaquinol + O2 + n H+/in -> caldariellaquinone + H2O + n H+/out [Sulfolobus acidocaldarius, Sulfolobus acidocaldarius DSM 639]
Substrates and products: caldariellaquinol + O2 + n H+/in -> caldariellaquinone + H2O + n H+/out (highest activity with the physiological substrate caldariella quinol. When reconstituted into archaeal lipids, the quinol oxidase is able to generate and maintain a proton-motive force at temperatures approximately equivalent to the physiological growth conditions of this organism) [Sulfolobus acidocaldarius, Sulfolobus acidocaldarius DSM 639]
Inhibitors (-): cyanide (2.5 mM, complete inhibition) [Sulfolobus acidocaldarius]

Iwasaki, T.; Wakagi, T.; Isogai, Y.; Iizuka, T.; Oshima, T. Resolution of the aerobic respiratory system of the thermoacidophilic archaeon, Sulfolobus sp. strain 7 II. Characterization of the archaeal terminal oxidase subcomplexes and implication for the intramolecular electron transfer (1995), J. Biol. Chem., 270, 30893-30901.
Organisms: Sulfolobus sp., Sulfolobus sp. 7
Substrates and products: 2 caldariellaquinol + O2 + n H+[side 1] -> 2 caldariellaquinone + 2 H2O + n H+[side 2] (proposed overall intramolecular electron transfer scheme of the terminal oxidase supercomplex from Sulfolobus sp. strain 7: caldariellaquinol -> cytochrome b562 -> Rieske FeS center -> cytochrome a583-aa3 -> molecular oxygen) [Sulfolobus sp., Sulfolobus sp. 7]

Ishikawa, R.; Ishido, Y.; Tachikawa, A.; Kawasaki, H.; Matsuzawa, H.; Wakagi, T. Aeropyrum pernix K1, a strictly aerobic and hyperthermophilic archaeon, has two terminal oxidases, cytochrome ba3 and cytochrome aa3 (2002), Arch. Microbiol., 179, 42-49.
Organisms: Aeropyrum pernix
Substrates and products: 4 ferrocytochrome c + O2 + 4 H+ -> 4 ferricytochrome c + 2 H2O; N,N,N',N'-tetramethyl-1,4-phenylenediamine + O2 -> ? (N,N,N',N'-tetramethyl-1,4-phenylenediamine-ascorbate dependent oxygen consumption)
Inhibitors (-): ferrocytochrome c (0.002 mM, 50% inhibition of N,N,N',N'-tetramethyl-1,4-phenylenediamine-ascorbate dependent oxygen consumption); KCN (1 mM, 76% inhibition); NaN3 (1 mM, 76% inhibition)
KM: 0.032 mM for O2 (pH 7.5, 25°C); 0.333 mM for N,N,N',N'-tetramethyl-1,4-phenylenediamine (pH 7.5, 25°C)
kcat: 1.5 s-1 for ferrocytochrome c (pH 7.5, 40°C); 66.9 s-1 for N,N,N',N'-tetramethyl-1,4-phenylenediamine (pH 7.5, 25°C)
Localisation: membrane
Subunits: x * 47000 + x * 19000 + x * 11000, the enzyme is composed of at least three polypeptides, SDS-PAGE
Molecular weight: 11000 Da (x * 47000 + x * 19000 + x * 11000, the enzyme is composed of at least three polypeptides, SDS-PAGE); 19000 Da (x * 47000 + x * 19000 + x * 11000, the enzyme is composed of at least three polypeptides, SDS-PAGE); 47000 Da (x * 47000 + x * 19000 + x * 11000, the enzyme is composed of at least three polypeptides, SDS-PAGE)
pH optimum: 7.4

Gilderson, G.; Aagaard, A.; Gomes, C.M.; Adelroth, P.; Teixeira, M.; Brzezinski, P. Kinetics of electron and proton transfer during O(2) reduction in cytochrome aa(3) from A. ambivalens: an enzyme lacking Glu(I-286) (2001), Biochim. Biophys. Acta, 1503, 261-270.
Organisms: Acidianus ambivalens, Acidianus ambivalens DSM 3772
Natural substrates and products: caldariellaquinol + O2 + n H+/in -> caldariellaquinone + H2O + n H+/out [Acidianus ambivalens, Acidianus ambivalens DSM 3772]
Substrates and products: caldariellaquinol + O2 + n H+/in -> caldariellaquinone + H2O + n H+/out (two kinetic phases are observed. The first phase is attributed to binding of O2 to heme a3 and oxidation of both hemes forming the peroxy intermediate. The second phase is associated with proton uptake from solution and it is attributed to formation of the oxo-ferryl state, the final state in the absence of quinol. In the presence of bound caldariella quinol, heme a is re-reduced by caldariella quinol with a rate of 670/s, followed by transfer of the fourth electron to the binuclear center with a rate of 50/s. Thus the quinol donates electrons to heme a, followed by intramolecular transfer to the binuclear center) [Acidianus ambivalens, Acidianus ambivalens DSM 3772]
kcat: two kinetic phases are observed. The first phase is attributed to binding of O2 to heme a3 and oxidation of both hemes forming the peroxy intermediate. The second phase is associated with proton uptake from solution and it is attributed to formation of the oxo-ferryl state, the final state in the absence of quinol. In the presence of bound caldariella quinol, heme a is re-reduced by caldariella quinol with a rate of 670/s, followed by transfer of the fourth electron to the binuclear center with a rate of 50/s [Acidianus ambivalens]
Localisation: membrane [Acidianus ambivalens]

Komorowski, L.; Verheyen, W.; Schäfer, G. The archaeal respiratory supercomplex SoxM from Sulfolobus acidocaldarius combines features of quinole and cytochrome c oxidases (2002), Biol. Chem., 383, 1791-1799.
Organisms: Sulfolobus acidocaldarius
Natural substrates and products: caldariellaquinol + O2 + n H+/in -> caldariellaquinone + H2O + n H+/out (function as a redox-driven proton pump, within the SoxGFE assembly of the supercomplex acting as a caldariella-quinol:sulfocyanin oxidoreductase)
Substrates and products: 4 ferrocytochrome c + O2 + 4 H+ -> 4 ferricytochrome c + 2 H2O (enzymatic activity is monitored with reduced cytochrome c despite not being the natural substrate. Sulfolobus acidocaldarius does not contain any c-type cytochrome. However, it can be used for in vitro assays of the terminal oxidase moiety in the complex because electrons can be accepted form either sulfocyanin (SoxE) or from SoxH. SoxABCD does not react with cytochrome c. The tested activity is specific for the SoxM complex); caldariellaquinol + O2 + n H+/in -> caldariellaquinone + H2O + n H+/out (the SoxM-complex can oxidize the electron donor horseheart cytochrome c as well as caldariellaquinol. Based on genetic information it is suggested that the complex provides two proton pumping sites. However a preparation of liposomes with tetraether lipids together with the complex is not sufficient to perform proton pumping experiments)
Cofactors: heme (the enzyme contains 2 heme As and 2 heme B (b and b3))
Metals and ions: Cu (the enzyme contains a total of seven metal redox centers. One of it, the blue copper protein sulfocyanin, functionally links two subcomplexes. One is a bb3-type terminal oxidase moiety containing CuA and CuB, whereas the other consists of a Rieske FeS-protein and a homolog to cytochrome b – in this case hosting two hemes AS. Based on a 1:1 stoichiometry, 1 mol complex contains 6 mol Fe and 4 mol Cu); Fe (the enzyme contains a total of seven metal redox centers. One of it, the blue copper protein sulfocyanin, functionally links two subcomplexes. One is a bb3-type terminal oxidase moiety containing CuA and CuB, whereas the other consists of a Rieske FeS-protein and a homolog to cytochrome b – in this case hosting two hemes AS. Based on a 1:1 stoichiometry, 1 mol complex contains 6 mol Fe and 4 mol Cu)
Inhibitors (-): 2-decylchinolone (pI50: 4.9); 2-dodecyl-N-hydroxychinolone (pI50: 5.9); 2-methyl-3-dodecyl-N-hydroxy-chinolone (pI50: 7.3); 2-methyl-3-dodecylchinolone (pI50: 6.2); 3-methyl-2-decylchinolone (pI50: 5.5); cyanide; EDTA (causes maximal inhibition of either the isolated enzyme, or the activity of the crude membrane extract by 63% with a half-maximal effect at 21 mM); benzoquinone, naphthoquinone and phenol derivatives do not influence the reactivity; phosphate (inhibitory effect which at the pH-optimum and 50 mM phosphate concentration amounts to about 35%)
KM: 0.036 mM for caldariellaquinol (pH 4.5, 50°C); 0.057 mM for ferrocytochrome c (pH 4.5, 50°C)
Function: physiological function (the enzyme may be involved in the electron pathway, it may be involved in regulatory adaptation to environmental stress)
Subunits: 6 polypeptide subunits: SoxM (87000 Da), SoxG (56000 Da), SoxE (21000 Da) , SoxF (26800 Da), SoxH (16300 Da), SoxI (16800 Da). Proposed structural organization of the supercomplex: therein the polypeptides SoxG, SoxF, and SoxE represent an assembly. Sulfocyanin (SoxE) has a typical membrane spanning N-terminal anchor sequence fixing it firmly to the complex
Molecular weight: 224000 Da (gel filtration)
pH optimum: 4.5 (assay at); 5.3
Temperature optimum: 50 °C (assay at)

Luebben, M.; Arnaud, S.; Castresana, J.; Warne, A.; Albracht, S.P.; Saraste, M. A second terminal oxidase in Sulfolobus acidocaldarius (1994), Eur. J. Biochem., 224, 151-159.
Organisms: Sulfolobus acidocaldarius
Cofactors: heme (binds 2 heme groups per subunit)
Metals and ions: copper (binds 1 copper B ion per subunit)
Expression: up-regulated (SoxM is expressed under heterotrophic growth conditions)
Localisation: cell membrane
Post-translational modification: SoxM is probably a precursor form of subunits I and III
Subunits: x * 87082, calulated from sequence; SoxM is the core component of a second terminal oxidase complex. It forms a complex with at least SoxC and a 30 kDa Rieske Fe-S protein, but neither with SoxA nor SoxB
Molecular weight: 87082 Da (x * 87082, calulated from sequence)
Purification: SoxCM complex

Giuffre, A.; Gomes, C.M.; Antonini, G.; D'Itri, E.; Teixeira, M.; Brunori, M. Functional properties of the quinol oxidase from Acidianus ambivalens and the possible catalytic role of its electron donor. Studies on the membrane-integrated and purified enzyme (1997), Eur. J. Biochem., 250, 383-388.
Organisms: Acidianus ambivalens
Natural substrates and products: caldariellaquinol + O2 + n H+/in -> caldariellaquinone + H2O + n H+/out
Cofactors: heme (a three-redox-centers enzyme. The enzyme has two heme with apparent redox potentials 215 mV and 415 mV at pH 5.4, and a heme a3-CuB center)

Anemüller, S.; Schmidt, C.L.; Pacheco, I.; Schäfer, G.; Teixeira, M. A cytochrome aa3-type quinol oxidase from Desulfurolobus ambivalens, the most acidophilic archaeon (1994), FEMS Microbiol. Lett., 117, 275-280.
Organisms: Acidianus ambivalens
Natural substrates and products: caldariellaquinol + O2 + n H+/in -> caldariellaquinone + H2O + n H+/out
Substrates and products: caldariellaquinol + O2 + n H+/in -> caldariellaquinone + H2O + n H+/out (the enzyme cannot oxidize reduced cytochrome c); N,N,N',N'-tetramethyl-1,4-phenylenediamine hydrochloride + O2 -> ?
Cofactors: heme (hemoprotein, contains two heme A molecules, one heme is a heme a3-centre, presence of a low-spin and a high-spin heme species)
Metals and ions: copper (contains one copper atom)
Localisation: membrane (grown under aerobic conditions)
Subunits: x * 40000 + x * 27000 + x * 20000, SDS-PAGE
Molecular weight: 20000 Da (x * 40000 + x * 27000 + x * 20000, SDS-PAGE); 27000 Da (x * 40000 + x * 27000 + x * 20000, SDS-PAGE); 40000 Da (x * 40000 + x * 27000 + x * 20000, SDS-PAGE)
Purification: partial

Purschke, W.G.; Schmidt, C.L.; Petersen, A.; Schäfer, G. The terminal quinol oxidase of the hyperthermophilic archaeon Acidianus ambivalens exhibits a novel subunit structure and gene organization (1997), J. Bacteriol., 179, 1344-1353.
Organisms: Acidianus ambivalens, Acidianus ambivalens DSM 3772
Natural substrates and products: caldariellaquinol + O2 + n H+/in -> caldariellaquinone + H2O + n H+/out [Acidianus ambivalens, Acidianus ambivalens DSM 3772]
Cofactors: heme (a heme-copper enzyme) [Acidianus ambivalens]
Metals and ions: Cu (a heme-copper enzyme) [Acidianus ambivalens]
Localisation: plasma membrane [Acidianus ambivalens]
Subunits: composed of at least five different subunits of 64900 Da, 38000 Da, 20400 Da, 18800 Da, and 7200 Da. Their genes are located in two different operons. While from both gene loci, a total of six genes are transcribed into mRNA, the pattern of polypeptides found in oxidase preparations comprises only four prominent protein bands on SDS-gels. The bands of 45000 Da, 40000 Da, 28000 Da, and 20000 Da can be assigned to proteins with calculated molecular masses of 38000 (DoxC), 64900 (DoxB), 18800 (DoxA), and 20400 (DoxD) Da, consistent with the frequent observation that membrane proteins display abnormal migration behavior upon denaturating SDS-PAGE. DoxB represents the catalytic core of the oxidase, exhibiting the typical consensus sequences for the heme- and copper-binding sites. Subunits doxA and doxB later classified as EC 1.8.5.2, thiosulfate dehydrogenase (quinone) [Acidianus ambivalens]
Molecular weight: 149000 Da (assuming a 1:1 stoichiometry of all encoded subunits, the Acidianus ambivalens aa3-type quinol oxidase represents a complex with a calculated molecular mass of 149000 Da. Subunits doxA and doxB later classified as EC 1.8.5.2, thiosulfate dehydrogenase (quinone)) [Acidianus ambivalens]

Komorowski, L.; Anemüller, S.; Schäfer, G. First expression and characterization of a recombinant CuA-containing subunit II from an archaeal terminal oxidase complex (2001), J. Bioenerg. Biomembr., 33, 27-34.
Organisms: Sulfolobus acidocaldarius
Metals and ions: copper (the recombinant subunit SoxH of the SoxM complex contains a correctly inserted binuclear Cu(A) cluster. In recombinant form, the metal interacts with cytochrome c as an artificial electron donor. The physiological electron donor is unknown, since Sulfolobus acidocaldarius does not contain any c-type cytochromes. The purple copper center of SoxM shows a pH dependency with a pKa at 6.4, suggesting protonation of the Cu-ligating histidines. Contains 1.3 Cu atoms per SoxH molecule)
Temperature optimum: 80 °C (high thermostability of the soluble form of subunit SoxH)

Giuffre, A.; Antonini, G.; Brunori, M.; D'Itri, E.; Malatesta, F.; Nicoletti, F.; Anemueller, S.; Gleissner, M.; Schaefer, G. Sulfolobus acidocaldarius terminal oxidase. A kinetic investigation and its structural interpretation (1994), J. Biol. Chem., 269, 31006-31011.
Organisms: Sulfolobus acidocaldarius
Substrates and products: starting with the ascorbate plus N,N,NĀ,N'-tetramethyl-p-phenylendiamine-reduced enzyme, intramolecular electron transfer within this complex is very rapid
Localisation: membrane

Gleissner, M.; Kaiser, U.; Antonopoulos, E.; Schäfer, G. The archaeal SoxABCD complex is a proton pump in Sulfolobus acidocaldarius (1997), J. Biol. Chem., 272, 8417-8426.
Organisms: Sulfolobus acidocaldarius
Substrates and products: caldariellaquinol + O2 + n H+/in -> caldariellaquinone + H2O + n H+/out (the SoxABCD complex is a proton-pumping quinol oxidase. With N,N,N',N'-tetramethyl-1,4-phenylenediamine as a reductant, the SoxABCD complex reconstituted into liposomes generates a proton motive force. The purified SoxABCD oxidase does not react with cytochrome c or blue copper proteins such as halocyanine or azurine as electron donors. However, considerable turnover numbers are found with N,N,N',N'-tetramethyl-1,4-phenylenediamine or caldariella quinol, confirming that in vivo the enzyme is acting as a quinol oxidase); N,N,N',N'-tetramethyl-1,4-phenylenediamine + O2 + n H+/in -> ? (the SoxABCD complex is a proton-pumping quinol oxidase. With N,N,N',N'-tetramethyl-1,4-phenylenediamine as a reductant, the SoxABCD complex reconstituted into liposomes generates a proton motive force. The purified SoxABCD oxidase does not react with cytochrome c or blue copper proteins such as halocyanine or azurin as electron donors. However, considerable turnover numbers are found with N,N,N',N'-tetramethyl-1,4-phenylenediamine or caldariellaquinol, confirming that in vivo the enzyme is acting as a quinol oxidase)
Cofactors: heme (the enzyme contains four heme a redox centers. The EPR spectra indicate the presence of three low spin and one high spin heme species, the latter associated with the binuclear heme CuB site. The standard midpoint potentials of the cytochrome a587 heme centers are +210 and +270 mV, respectively)
Metals and ions: copper (the enzyme contains one copper atom)
Inhibitors (-): cyanide (2 mM, oxidation of caldariella quinol and N,N,N',N'-tetramethyl-1,4-phenylenediamine is completely inhibited)
KM: 0.026 mM for caldariellaquinol (pH 6.5, 50°C, enzyme in liposomes (tetraether lipids)); 0.036 mM for caldariellaquinol (pH 6.5, 50°C, enzyme in detergent micelle (dodecyl-beta-D-maltoside)); 0.046 mM for N,N,N',N'-tetramethyl-1,4-phenylenediamine (pH 6.5, 40°C, enzyme in liposomes (tetraether lipids)); 0.067 mM for N,N,N',N'-tetramethyl-1,4-phenylenediamine (pH 6.5, 40°C, enzyme in detergent micelle (dodecyl-beta-D-maltoside))
kcat: 157 s-1 for N,N,N',N'-tetramethyl-1,4-phenylenediamine (pH 6.5, 40°C, enzyme in detergent micelle (dodecyl-beta-D-maltoside)); 239 s-1 for caldariellaquinol (pH 6.5, 50°C, enzyme in liposomes (tetraether lipids)); 393 s-1 for caldariellaquinol (pH 6.5, 50°C, enzyme in detergent micelle (dodecyl-beta-D-maltoside)); 404 s-1 for N,N,N',N'-tetramethyl-1,4-phenylenediamine (pH 6.5, 40°C, enzyme in liposomes (tetraether lipids))
kcat/KM: 2300 mM-1 s-1 for N,N,N',N'-tetramethyl-1,4-phenylenediamine (pH 6.5, 40°C, enzyme in detergent micelle (dodecyl-beta-D-maltoside)); 8700 mM-1 s-1 for N,N,N',N'-tetramethyl-1,4-phenylenediamine (pH 6.5, 40°C, enzyme in liposomes (tetraether lipids)); 9200 mM-1 s-1 for caldariellaquinol (pH 6.5, 50°C, enzyme in liposomes (tetraether lipids)); 11000 mM-1 s-1 for caldariellaquinol (pH 6.5, 50°C, enzyme in detergent micelle (dodecyl-beta-D-maltoside))
Molecular weight: 280000 Da (gel filtration); 570000 Da (when membrane solubilization is carried out at low salt concentration, an oligomeric state of the oxidase is obtained)

Bandeiras, T.M.; Pereira, M.M.; Teixeira, M.; Moenne-Loccoz, P.; Blackburn, N.J. Structure and coordination of CuB in the Acidianus ambivalens aa3 quinol oxidase heme-copper center (2005), J. Biol. Inorg. Chem., 10, 625-635.
Organisms: Acidianus ambivalens
Cofactors: heme (a type B heme-copper oxygen reductase)
Metals and ions: copper (a type B heme-copper oxygen reductase. The binuclear Fea3Cu(B) center is the site of dioxygen chemistry and is involved in the proton translocation mechanism. The catalytic bimetallic Cu(B) center is probed in a number of different states using extended X-ray absorption fine structure (EXAFS) spectroscopy. The oxidized CuB center is four-coordinated with three histidine residues and one oxygen atom. No significant change in the protein structure in the vicinity of Cu(B) is observed upon reduction, apart from the release of the oxo ligand)

Luebben, M.; Warne, A.; Albracht, S.P.; Saraste, M. The purified SoxABCD quinol oxidase complex of Sulfolobus acidocaldarius contains a novel haem (1994), Mol. Microbiol., 13, 327-335.
Organisms: Sulfolobus acidocaldarius
Natural substrates and products: caldariellaquinol + O2 + n H+/in -> caldariellaquinone + H2O + n H+/out (the physiological electron donor of the SoxABCD complex is probably caldariellaquinol. Since caldariellaquinol is very hydrophobic and difficult to use in vitro, N,N,N',N'-tetramethyl-1,4-phenylenediamine is used as an artificial substrate)
Substrates and products: 2,3,5,6-tetrachlorobenzoquinol + oxidized dithiothreitol -> ?; menadiol + oxidized dithiothreitol -> menadione + dithiothreitol; N,N,N',N'-tetramethyl-1,4-phenylenediamine + oxidized dithiothreitol -> ? (the physiological electron donor of the SoxABCD complex is probably caldariellaquinol. Since caldariellaquinol is very hydrophobic and difficult to use in vitro, N,N,N',N'-tetramethyl-1,4-phenylenediamine is used as a convenient artificial substrate)
Cofactors: heme (the SoxABCD quinol oxidase complex probably contains four A-type hemes which are bound to SoxB and SoxC. The structure of these hemes is not identical to heme A. The Sulfolobus heme As has a 2-hydroxyethyl geranylgeranyl in position 2 of the porphyrin ring whereas heme A has the related farnesyl-containing side-chain)
Inhibitors (-): azide (0.2 mM, complete inhibition); no inhibition by myxothiazol, antimycin, funiculosin, 2-heptyl-4-hydroxyquinoline-N-oxide, 5-n-undecyl-6-hydroxy-2,7-dioxobenzothiazole and 3-(3,4-dichlorophenyl)-1,3-dimethylurea
KM: 0.07 mM for N,N,N',N'-tetramethyl-1,4-phenylenediamine (pH 6. 40°C); 0.23 mM for menadiol (pH 6. 40°C)
kcat: menadiol and 2,3,5,6-tetrachlorobenzoquinol show turnover numbers of 30-40 e-/s. The highest activity of 100 e-/s can be obtained with N,N,N',N'-tetramethyl-1,4-phenylenediamine
Specific activity: 9.9 µmol/min/mg (pH 6, 40°C, oxidation of N,N,N',N'-tetramethyl-1,4-phenylenediamine)
Localisation: membrane
Subunits: x * 18900 (SoxA) + x * 58000 (SoxB) + x * 62600 (SoxC) + SoxD + ?. The SoxABCD quinol oxidase complex contains at least five different polypeptides. In addition to the major subunits SoxA, SoxB and SoxC, it has two small polypeptides. One of these is the translation product of a short open reading frame (called the soxD gene) at the end of the operon
Molecular weight: 18900 Da (x * 18900 (SoxA) + x * 58000 (SoxB) + x * 62600 (SoxC) + SoxD + ?. The SoxABCD quinol oxidase complex contains at least five different polypeptides. In addition to the major subunits SoxA, SoxB and SoxC, it has two small polypeptides. One of these is the translation product of a short open reading frame (called the soxD gene) at the end of the operon); 58000 Da (x * 18900 (SoxA) + x * 58000 (SoxB) + x * 62600 (SoxC) + SoxD + ?. The SoxABCD quinol oxidase complex contains at least five different polypeptides. In addition to the major subunits SoxA, SoxB and SoxC, it has two small polypeptides. One of these is the translation product of a short open reading frame (called the soxD gene) at the end of the operon); 62600 Da (x * 18900 (SoxA) + x * 58000 (SoxB) + x * 62600 (SoxC) + SoxD + ?. The SoxABCD quinol oxidase complex contains at least five different polypeptides. In addition to the major subunits SoxA, SoxB and SoxC, it has two small polypeptides. One of these is the translation product of a short open reading frame (called the soxD gene) at the end of the operon); 280000 Da (detergent-SoxABCD protein complex, gel filtration)
pH optimum: 6 (assay at)
Temperature optimum: 40 °C (assay at)

Das, T.K.; Gomes, C.M.; Teixeira, M.; Rousseau, D.L. Redox-linked transient deprotonation at the binuclear site in the aa(3)-type quinol oxidase from Acidianus ambivalens: implications for proton translocation (1999), Proc. Natl. Acad. Sci. USA, 96, 9591-9596.
Organisms: Acidianus ambivalens
Natural substrates and products: caldariellaquinol + O2 + n H+/in -> caldariellaquinone + H2O + n H+/out
Substrates and products: caldariellaquinol + O2 + n H+/in -> caldariellaquinone + H2O + n H+/out (the major quinone in aerobically grown Acidianus ambivalens is caldariellaquinone, which is a thiophenobenzoquinone present in the Sulfolobales. The detergent-solubilized enzyme oxidizes caldariellaquinol at a high rate and with high specificity. The heme a3 formyl group undergoes a redox-induced change in its hydrogen bonding, at a much faster rate in the membrane-integrated than in the purified enzyme. It is proposed that a functional role of the bound quinone, in addition to being involved in the electron transfer chain, is to facilitate the conformational changes in the enzyme required for its proper function. In addition, the nature of the redox-linked changes is studied in relation to the physiological conditions of Acidianus ambivalens, and a redox/proton translocation coupling site near the heme a3 formyl group is postulated)
Localisation: membrane

Iwasaki, T.; Matsuura, K.; Oshima, T. Resolution of the aerobic respiratory system of the thermoacidophilic archaeon, Sulfolobus sp. strain 7. I. The archaeal terminal oxidase supercomplex is a functional fusion of respiratory complexes III and IV with no c-type cytochromes (1995), J. Biol. Chem., 270, 30881-30892.
Organisms: Sulfolobus sp., Sulfolobus sp. 7
Cofactors: cytochrome (the active respiratory terminal oxidase segment of Sulfolobus sp. strain 7 contains one non-CO-reactive b-type cytochrome (b562) and two different a-type cytochromes (a583 and aa3), in addition to one copper and a Rieske-type FeS cluster, which, as a whole, function as an active caldariellaquinol oxidase supercomplex) [Sulfolobus sp.]
Metals and ions: copper (the active respiratory terminal oxidase segment of Sulfolobus sp. strain 7 contains one non-CO-reactive b-type cytochrome (b562) and two different a-type cytochromes (a583 and aa3), in addition to one copper and a Rieske-type FeS cluster, which, as a whole, function as an active caldariellaquinol oxidase supercomplex) [Sulfolobus sp.]
Localisation: membrane [Sulfolobus sp.]

Gomes, C.M.; Backgren, C.; Teixeira, M.; Puustinen, A.; Verkhovskaya, M.L.; Wikström, M.; Verkhovsky, M.I. Heme-copper oxidases with modified D- and K-pathways are yet efficient proton pumps (2001), FEBS Lett., 497, 159-164.
Organisms: Acidianus ambivalens
Cofactors: heme (heme-copper enzyme)
Metals and ions: copper (heme-copper enzyme); Iron (heme-copper enzyme)

Enzyme: EC 7.1.1.4: caldariellaquinol oxidase (H+-transporting).
Anemuller 1990, Names used: cytochrome aa3 [Sulfolobus acidocaldarius]
Muller 2004, Protein: doxB (P94117), doxC (P94118) (P94117 (doxB, catalytic core), P94118 (doxC))
Muller 2004, Names used: caldariella quinol:dioxygen oxidoreductase; cytochrome aa3; terminal quinol:oxygen oxidoreductase
Anemüller 1992, Names used: cytochrome aa3-type oxidase [Sulfolobus acidocaldarius]
Gleissner 1994, Names used: terminal quinol oxidase [Sulfolobus acidocaldarius]
Ishikawa 2002, Names used: cytochrome oxidase CO-2
Gilderson 2001, Names used: cytochrome aa3 [Acidianus ambivalens]
Komorowski 2002, Protein: soxM (P39481), soxG (Q97UN3), soxE (Q53765), soxF (Q53766), soxH (Q59825), soxI (Q53768) (P39481 (soxM), Q97UN3 (soxG), Q53765 (soxE), Q53766 (soxD), Q59825 (soxH), Q53768 (soxI))
Komorowski 2002, Names used: SoxM supercomplex
Luebben 1994a, Protein: soxM (P39481) (SoxM)
Luebben 1994a, Names used: SoxM (SoxM is part of a larger protein complex which also contains SoxC, but neither SoxA nor SoxB)
Giuffre 1997, Names used: aa3 quinol oxidase
Anemüller 1994, Names used: cytochrome aa3-type quinol oxidase
Purschke 1997, Protein: doxB (P94117), doxC (P94118) (P94117 (doxB, catalytic core), P94118 (doxC). Subunits doxA and doxB later classified as EC 1.8.5.2, thiosulfate dehydrogenase (quinone)) [Acidianus ambivalens, Acidianus ambivalens DSM 3772]
Purschke 1997, Names used: terminal quinol oxidase [Acidianus ambivalens]
Komorowski 2001, Protein: soxH (F2Z6G7) (subunit H of the SoxM supercomplex)
Komorowski 2001, Names used: SoxM supercomplex
Gleissner 1997, Protein: soxC (P39480), soxB (P98004), soxA (P39479), Saci_2086 (P39477) (P39480 (soxC) and P98004 (soxB) and P39479 (soxA) and P39477 (Saci_2086))
Gleissner 1997, Names used: SoxABCD complex
Bandeiras 2005, Names used: aa3 quinol oxidase
Luebben 1994b, Names used: SoxABCD quinol oxidase
Das 1999, Names used: aa3 quinol oxidase; aa3-type quinol oxidase
Gomes 2001, Names used: cytochrome aa3-type quinol oxidase